MNXR129504: dTDP-glucose 4,6-dehydratase

Reaction: dUDP-4-oxo-6-deoxy-D-glucose (MNXM167673) + H2O (WATER) = dUDP-D-glucose (MNXM167674)
Not balanced or not checked.
EC numbers: 4.2.1.46 (dTDP-glucose 4,6-dehydratase)

The same reaction in each source database:
- SABIO-RK 10194: dUDP-D-glucose = H2O + dUDP-4-oxo-6-deoxy-D-glucose
